SRSF2 (serine and arginine rich splicing factor 2)
Homo sapiens, PhosphoSitePlus regulatory sites

Protein type: RNA processing; RNA splicing; Spliceosome
UniProt: Q01130

Modified sites with a known effect (1):
- K52 acetylation: IPRDRYTkESRGFAF | domain RRM_1 | function: protein degradation; ubiquitination | process: cell cycle regulation; RNA splicing, inhibited; apoptosis, inhibited | note: inhibits ubiquitination, regulates SRPK1/SRPK32 localization inhibiting its phosphorylation and apoptosis | PMID 21157427
